ponciretin biosynthesis

2 reactions in ModelSEED biochemistry, ordered through shared intermediates.

1. apigenin 4'-O-methyltransferase (rxn24435): S-Adenosyl-L-methionine + Naringenin <=> S-Adenosyl-homocysteine + H+ + Isosakuranetin. EC 2.1.1.231
2. apigenin 4'-O-methyltransferase (rxn41286): S-Adenosyl-L-methionine + Naringenin <=> S-Adenosyl-homocysteine + H+ + Isosakuranetin. EC 2.1.1.231

Classes: Flavanone Biosynthesis; Flavonoid Biosynthesis; Phenylpropanoid Derivative Biosynthesis; Secondary Metabolite Biosynthesis